DPY30 (dpy-30 homolog (C. elegans))
Signalling relations curated in SPIKE. Organism: Homo sapiens.

Member of: SETD1-COMPASS (complex); MLL3/4-COMPASS (complex); MLL1/2-COMPASS (complex)
Interacts with: ASH2L (Y2H) [PMID 16189514]; DYDC1 (Y2H) [PMID 16189514]; PRPF3 (Y2H) [PMID 16189514]; DPY30 (Y2H) [PMID 16189514]; DPY30 (Y2H) [PMID 16189514]